Targets to Search for New Pharmacological Treatment in Idiopathic Parkinson’s Disease According to the Single-Neuron Degeneration Model
Targets to Search for New Pharmacological Treatment in Idiopathic Parkinson’s Disease According to the Single-Neuron Degeneration Model. Sandro Huenchuguala, et al. Biomolecules. 2024 Jun;14(6). PMC11201619, F2

Intracellular increased expression of DT-diaphorase and glutathione transferase M2-2 through activation of the KEAP1/NRF2 signaling pathway will prevent single-neuron degeneration in idiopathic Parkinson’s disease

Candidate Homo sapiens genes, from OCR of the figure and alias matching: KEAP1, GSTM2, SNCA
